iECNA114_1301: Fructose and mannose metabolism
Organism: Escherichia coli NA114
1 reaction and 1 gene.
The model file names no subsystems; reactions are grouped by the subsystem or pathway that their identifiers have in BiGG, VMH, KEGG or MetaCyc, so a group may be only a fragment of its pathway.

reaction | equation | compartment | EC | gene rule | PMID
L-sorbosone dehydrogenase | NADP+ + D-Sorbitol 6-phosphate -> H+ + NADPH + Sorbose 1-phosphate | cytosol | - | ECNA114_4171 | -